Ligand: Lys-CoA
Type: peptide

Targets:
EP300 lysine acetyltransferase [EP300] (inhibitor, inhibition; pIC50 6.3; human; PMID 10882143)
lysine acetyltransferase 2B [KAT2B] (inhibitor, inhibition; pIC50 3.7; human; PMID 10882143)